indole glucosinolate activation (herbivore attack) (MetaCyc pathway; reactions matched in BKMS-react)

- nitrilase (EC 3.5.5.1) [Arabidopsis thaliana NIT1, NIT2, NIT3, NIT4]; Arylacetonitrilase (EC 3.5.5.5); Aliphatic nitrilase (EC 3.5.5.7): 3-Indoleacetonitrile + 2 H2O <=> Indole-3-acetate + Ammonia
   note: natural substrates
   ids: KEGG R03093; MetaCyc RXN-1404; BRENDA BS141121
- no enzyme assigned: (indol-3-yl)acetate = indole-3-carboxylate
   note: May proceed similarly to fatty acid beta-oxidation chain shortening.; natural substrates
   ids: MetaCyc RXN-12206
- thioglucosidase (EC 3.2.1.147) [Arabidopsis thaliana TGG4, TGG5, TGG6, TGG2, TGG1, TGG3]: glucobrassicin + H2O = (indol-3-yl)-N-(sulfonatooxy)methanimidothioate + D-glucopyranose + H+
   note: natural substrates
   ids: MetaCyc RXN-1444
-  (EC 1.1): indole-3-carbinol + oxidized electron carrier = indole-3-carbaldehyde + reduced two electron carrier
   note: natural substrates, generic
   ids: MetaCyc RXNQT-4355
- no enzyme assigned: indole-3-carbinol + glutathione = indol-3-ylmethyl-glutathione + H2O
   note: natural substrates
   ids: MetaCyc RXNQT-4356
- no enzyme assigned: indole-3-carbinol + L-cysteine = indol-3-ylmethyl-L-cysteine + H2O
   note: natural substrates
   ids: MetaCyc RXNQT-4357
- no enzyme assigned: indole-3-carbinonium ion + L-ascorbate = ascorbigen
   note: natural substrates
   ids: MetaCyc RXNQT-4358
- no enzyme assigned: (indol-3-yl)-N-(sulfonatooxy)methanimidothioate = indolylmethylisothiocyanate + sulfate
   note: natural substrates
   ids: MetaCyc RXNQT-4350
-  (EC 4.8.1.e): (indol-3-yl)-N-(sulfonatooxy)methanimidothioate = (indol-3-yl)acetonitrile + sulfate + sulfur(0)
   note: natural substrates
   ids: MetaCyc RXNQT-4351
- no enzyme assigned: indole-3-carbaldehyde = indole-3-carboxylate
   note: natural substrates
   ids: MetaCyc RXN-12205
- no enzyme assigned: indolylmethylisothiocyanate = indole-3-carbinonium ion + isothiocyanate
   note: natural substrates
   ids: MetaCyc RXN-18230
- no enzyme assigned: indole-3-carbinonium ion + H2O = indole-3-carbinol + H+
   note: natural substrates
   ids: MetaCyc RXNQT-4352
- no enzyme assigned: indole-3-carbinol = 3,3'-di(indol-3-yl)methane + formaldehyde + H2O
   note: natural substrates
   ids: MetaCyc RXNQT-4353
Gene names in square brackets are Swiss-Prot proteins with that EC number.